Regulon: HAP4 regulon
Organism: Saccharomyces cerevisiae S288c
Source: YEASTRACT+ (part 3 of 3)
Targets: 4514 genes: 237 with DNA binding evidence, 4453 with expression evidence, 176 with both
Sign: positive means that the factor raises the gene's expression
Systematic name: YKL109W
Product: transcription factor HAP4

ADA2, RPS18A, YHP1, TSA2, NHX1, TOM1, UGO1, RPL27B, PAC11, SLD5, PKH1, PLM2, GMC1, EMI2, EUG1, URC2, SPS2, SPS1, AGE1, API2, FIT1, PAD1, FDC1, YRF1-1, YEL077C,
YEL075C, DSF1, HXT13, CAN1, CIN8, SDD1, POL5, RPL12A, TCA17, FRD1, GTA1, GDA1, UTR2, UTR4, RAD23, UTR5, SPF1, SNU13, YEL025C, YEL023C, URA3, GTT3, YEL014C, VAC8, GLC3,
YEL008W, MIT1, YEA6, VAB2, YEA4, GIM4, MNN1, SEC3, AFG3, ISC1, PRO3, MIG3, CHZ1, FIR1, ZRG8, YER034W, KRE29, HVG1, YER039C-A, YEN1, ERG28, MEI4, TPA1, RPL34A, HMF1,
PCL6, FCY21, FCY22, THO1, RRT13, RGI1, MOT2, ICP55, LDM1, ILV1, AIM10, PTC2, SHC1, AST2, SSA4, SWI4, TMN3, BOI2, RPL23B, AVT6, YER121W, YER134C, YER158C, GCG1, CCA1,
RPH1, BRR2, DMC1, ISC10, YER181C, YER189W, YRF1-2, YFL068W, YFL066C, DDI3, SNO3, THI5, ZNF1, YFL051C, OTU1, YFL040W, ACT1, TUB2, MOB2, RPL22B, RIM15, HAC1, MDJ1, YFL015C, BLM10,
NIC96, SAD1, YFR006W, GSY1, AIP5, CDC14, RRT5, YFR035C, MRX20, RET2, HXK1, COS12, YGL262W, VEL1, HXK2, HFM1, ZIP2, KAP114, ADE57, SEC15, YGL230C, SAP4, SHE10, EDC1, KIP3,
CLG1, MIG2, CHC1, KEX1, MCM6, MDS3, GCN1, CDC55, MPT5, HUR1, PMR1, AIM14, ARI1, NUT1, RPL9A, TIP20, YGL140C, ITC1, GPG1, PRP43, CDC20, SLD3, ARC1, VPS73, RPL28,
SEH1, LSG1, SCY1, KXD1, DBP3, HNM1, RPL7A, NPY1, PUS2, YBP2, GEP7, SDS23, TYW3, ALG13, RNA15, YGL034C, AGA2, RPL24A, SCW11, ALK1, KAP122, PDR1, MPO1, BRP1, RPN14,
EFM5, PEX31, TFG2, PRP18, STF2, NMA2, RPL26B, CAX4, ORM1, BUD9, RME1, YGR045C, YGR050C, YGR054W, SPR3, PEX8, PAC10, YGR079W, TWF1, NNF2, GTF1, SRB5, VOA1, CLB1, CLB6,
YGR117C, NUP57, YGR126W, YGR127W, UTP8, CBF2, VPS62, BTN2, ECL1, YGR153W, PTI1, CHO2, NSR1, PEX35, PSD2, RBG2, ERG1, ATF2, TDH3, PMT6, TDA10, MVB12, YGR210C, ZPR1, SLI1,
RTA1, CRM1, TOS2, PET54, AZR1, AMA1, BNS1, SPG1, PFK1, YAP1802, SDA1, SOL4, MGA1, RIE1, PUP2, ENO1, GND2, SAY1, YTA7, PXR1, YOR1, ERV29, MAL12, COS6, YRF1-3,
YHL050C, ARN2, ECM34, YHL041W, ECM29, OCA5, WSC4, RIM101, RIM4, SPO11, DUR3, YHL012W, ETP1, STE20, LAG1, HSE1, OSH7, TCD1, GPA1, ERG11, SOD2, TDA3, DIA4, SPO13, YHR020W,
ECM12, YHR022C, MYO1, NEL1, BRL1, VMA10, SRB2, YHK8, FSH1, SMF2, RSC30, CPR2, GIC1, RPP1, RRP3, SSF1, HTD2, DYS1, ERG7, YHR078W, STE12, NAM8, GAR1, HXT4, AHT1,
HXT1, TRA1, GRE3, BZZ1, NDT80, FUR1, YCK1, ARO9, SPS100, RPL42B, DSE2, SKG6, MTC6, RTT107, ENO2, ROF1, STB5, RGD3, SSP1, PFS1, EGD2, MDM31, NVJ1, UTP9, RIX1,
PPX1, MNL1, YHR210C, FLO5, PHO12, IMD2, YHR218W, YHR219W, YIL177C, IMA3, CSS1, YIL163C, BNR1, AIM20, GUT2, PAN6, NDC80, OM45, VHS2, FLX1, RPL16A, MET18, KGD1, QDR1, RPI1,
RHO3, POR2, SDP1, HOS4, COX5B, XBP1, AIM19, YIL086C, THS1, RCI37, SPO22, HOP1, RNR3, FIS1, EFM4, YIL060W, YIL055C, YIL054W, DFG10, NEO1, PRM2, CST6, BCY1, ULP2, RPL2B,
BAR1, PDR11, YIL012W, TIR3, FAA3, INP51, YIL001W, MPH1, PAN1, DSN1, VLD1, DCG1, DAL3, YJL225C, IMA5, HXT8, YJL193W, SOP4, RPS22A, SWE1, ATG36, ATG27, ASG7, SET2, TPK1,
YJL163C, FMP33, PIR5, FAR1, INO1, SMT1, SFH5, RPB4, YUR1, GLG2, RPS21B, LCB3, YJL132W, NIT2, ALB1, YJL118W, CCT7, SET4, YJL028W, YJL027C, RNR2, RRN7, BBC1, MPS3, TPH3,
YJL007C, CYR1, SYS1, OST1, AVT1, MRX12, TDH2, TMA22, YJR015W, ESS1, ANB1, UTR1, OSM1, TOR1, LIA1, CDC11, STE18, BUD4, IME1, RPL43B, YJR098C, URA8, ECM27, LIH1, YJR115W,
STE24, JHD2, YJR124C, RSF2, YJR128W, MCM22, PMT4, RPS4A, YJR146W, HMS2, BAT2, YJR149W, DAN1, SOR1, MPH3, COS5, MCH2, FRE2, OXP1, CBT1, LOS1, TOR2, MST1, FAT3, MCD4,
SRP102, GPM1, RPC25, TGL1, PGM1, RRN3, SSH4, VPH2, PRR1, APN1, YKL106C-A, APE1, YPF1, YKL097C, MBR1, BUD2, YKL091C, CUE2, CAB3, RRP14, TEF4, OSI1, YKL070W, MSN4, FBA1,
NUP120, OAR1, ANR2, PTM1, RGT1, AIM26, UGP1, TUL1, IXR1, MAE1, TFA1, TCD2, GPX1, URA6, SKA1, SPT23, HCS1, PUT3, URB1, CCE1, LAC1, RPL14A, BYE1, AUR1, OSH6,
ECM9, YKR005C, RSC4, TOF2, YKR015C, CAF4, YKR041W, UTH1, UIP5, YKR045C, YSR3, DYN1, TRM2, GLG1, UTP30, GPT2, YKR073C, YKR075C, ECM4, MSA2, MTD1, TGL4, SRP40, PTR2, YLL067C,
YLL066C, AYT1, RNP1, VPS13, UBI4, GRC3, GPI13, RRT7, HSP104, SSA2, POM33, PUF3, LMO1, RTT109, UBR2, ADE16, YLR030W, YLR031W, MLH2, STU2, YLR046C, FRE8, RPS0B, NRS1, OSW2,
MNL2, REX2, FRS1, RPL22A, BMT6, PER33, LAM6, RFU1, SMC4, CSF1, YLR108C, YLR111W, YLR112W, TML25, ACE2, CKI1, PDC5, RKM5, SLS1, RNH203, PUS5, TOS4, MMR1, TUB4, IFH1,
ECM22, SYM1, GSY2, NEJ1, YLR278C, RSO55, YLR287C, GCD7, GSP1, YLR296W, STT4, CDA2, EST2, SFH1, YLR326W, RPP0, SPO77, GAS2, KAP95, LUG1, BUD8, DCR2, YLR365W, ELO3, PSY3,
FBP1, SEC61, CTF3, VPS33, DUS3, SFP1, TUS1, SEN1, CNA1, ECM30, GMC2, FMP27, YLR462W, YLR464W, YRF1-4, YRF1-5, YML133C, GTR1, NGL3, ATR1, TSL1, ALO1, YML083C, HMG1, RPL6A,
TCB3, ITT1, TEM1, NTE1, HUG1, SUR7, GAL80, RRN11, AMD1, YOX1, RPS18B, RPS17A, NSE5, APT1, CVM2, PSP2, PPZ1, TRM9, TRM12, YPT7, CDC5, PLB2, YMR007W, PLB1, SEC59,
PEX9, HOF1, MSN2, ARA2, KAR5, NAT4, MOT3, IRC21, SDD2, RCO1, ISF1, YMR084W, YMR085W, PDL32, AIP1, YMR099C, PGM2, SPC24, ASI1, RPL15B, YMR122C, DPI35, REC114, GAT2, SIP5,
YMR141C, RPS16A, LDO45, LDO16, IMP1, YIM1, RIM13, INP2, ALD3, ALD2, ECM5, SPT21, CTL1, RGM1, RTP1, HSC82, RPL36A, YMR196W, CLN1, INP1, PFK2, YMR206W, SKY1, PEP5, FUS2,
TRI1, RNA1, BCH1, RPL20A, GAD1, ROY1, TRM732, TPS3, RRN9, URA10, PRM15, ATR2, HAS1, LCB1, PRC1, ADH2, UBP15, FKS3, TGL3, PRE5, YMR317W, YMR320W, YMR321C, SNO4, ERR3,
PAU19, YRF1-6, SNO2, THI12, VNX1, HXT14, KRI1, MCK1, RPS19B, RPL18B, CAF40, WSC2, ERG24, PRM1, BOR1, POL2, NRD1, LAP3, YNL234W, ELA1, SSU72, RAP1, MER1, NNR1, WHI3,
YNL193W, UBP10, NPR1, RHO5, APC1, RIA1, CBK1, YGP1, PGA1, YCK2, INN1, ALF1, YNL146W, YNL143C, MEP2, SRV2, YNL134C, KRE33, CPT1, TEP1, ESBP6, YNL115C, DBP2, CYB5, YNL108C,
RPS7B, YNL095C, APP1, PMS1, EOS1, TPM1, NIS1, APJ1, RPL16B, FKH2, SUN4, AQR1, YDJ1, MTQ1, ARP5, YNL058C, POR1, SLM2, YNL046W, LAP2, BOP3, YNL040W, YNL034W, HHT2, SAM50,
SSN8, EFM6, YNL018C, SPO1, YNL011C, IDP3, ASI3, SIS1, LST8, HRB1, PET8, RPC34, SWM2, NRM1, PHO91, YNR021W, ALG12, HUB1, SOL1, EGO4, DBP6, COQ2, AGA1, BIO5, DSE4,
PDR18, HXT17, MAN2, AIF1, AAD15, YOL163W, YOL162W, YOL160W, IMA2, HPF1, FRE7, GRE2, RIB4, BSC6, MED7, GAS4, HRP1, RPS19A, YOL118C, MSN1, PAP2, PTH4, MDY2, YOL107W, WSC3,
NDJ1, PKH2, SPO21, ADH1, IRA2, MDM20, YOL075C, MAM3, GPD2, YOL057W, NOP12, PRE6, OPI10, SIL1, DIS3, ESC8, YOL014W, CSI2, TOP1, SIN3, ALG6, YSP3, DNL4, YOR008C-A, TIR4,
AUS1, AHC1, HST3, BUB3, STI1, HMS1, EXO1, AKR2, WHI2, IRC23, STD1, RSB1, ETT1, VHS3, ASE1, LPL1, SLD7, RPL3, YNG1, CYT1, MSA1, SKI7, TGL5, OST3, TCB1,
PTC5, CMR2, RKI1, RPS7A, YOR097C, NUP1, RAS1, LEU9, RPO31, RTC5, GCY1, PFY1, CAT5, MDM32, SMP3, PUP1, MTR10, LAS17, GSP2, YOR186W, DED1, HER1, MCP1, WTM2, WTM1,
MKK1, RPL33B, IRC13, ENV9, SRL1, CLP1, OSW1, HNT3, GCD1, GPN2, PAC1, VPH1, FSH3, HUA2, RDL1, MPD1, YOR289W, SNF2, YOR292C, RPS10A, MUM3, MBF1, NOP58, RPL20B, SPS4,
SFG1, MYO2, RPA43, RPA190, YOR343C, PYK2, CIN1, MEK1, GDS1, CIR2, VTS1, PDE2, PRT1, YOR365C, RAD17, NDD1, NUD1, YOR376W, RDR1, FEX1, HSP33, YRF1-7, HSP32, CLN2, BBP1,
VIK1, GAL4, YPL247C, YPL245W, IQG1, CIN2, HSP82, PUS1, NIP7, HRR25, NAB3, GUP2, UIP4, MRN1, RTT10, CUP9, SVS1, KES1, POC4, MKK2, RDS2, MEI5, HOS3, CQD1, SSE1,
NOG1, GLR1, RPS6A, SEN54, MOT1, RPS9A, YPL080C, YPL077C, GPI2, GCR1, YTA6, YPL068C, YPL062W, MFM1, LCL1, MNN9, DIG1, CAM1, VPS16, MRX11, EGD1, PMA2, SVL3, RMI1, IRC15,
SWI1, CIP1, NCR1, AEP3, LSP1, ULA1, SNF8, HAT1, SUT2, RPA135, MRX21, CMR3, YPR015C, YOP1, VMA13, IRC16, PUF2, THP3, MCM16, TAH18, YPR053C, SMK1, SEC8, TFB4, YMC1,
YPR063C, YPR064W, ROX1, UBA3, HOS1, SPE3, MED1, YPR071W, LTP1, NVJ2, ASR1, TMH18, SNT309, ISR1, MRD1, ALE2, RRG8, CLB2, THI22, AXL1, YPR127W, ANT1, NAT3, RPS23B, CTF4,
NOC4, YPR147C, NCE102, PIN3, NCA2, TDA6, CUR1, GPH1, CSA1, SEC23, DPM1, GDB1, AQY1, OPT2, YPR196W, ARR1, ARR2, ARR3, YPR202W, SNR161, SNR84, SNR87, CNE1, PTA1, ERV46,
CLN3, CDC19, POP5, MYO4, FRT2, PMT2, CCR4, LDS1, SSA1, VPS8, TFC3, NUP60, YAT1, SWH1, FLO1, YAR064W, YAR068W, YBL113C, YBL111C, SRO77, TEL1, SSA3, AAR2, YBL071C, SEF1,
IAI11, PIN4, MOH1, RRT1, COR1, YBL044W, URA7, APL3, POL12, HEK2, SHE1, PET9, YBL029W, YBL028C, NCL1, APN2, SCT1, HTA2, ECM15, GAL10, GAL1, FUR4, OLA1, ETR1, YBR032W,
EDS1, CHS2, FIG1, FAT1, ZTA1, REB1, RFS1, YBR053C, TIP1, RDH54, ECM8, AAC3, IST2, GWT1, DPB11, SIP4, PRY3, NET1, YHC3, ZAP1, YJL052C-A, TDH1, IRC8, SDH9, MHP1,
VPS53, YPR204W, YBR182C-A, YBR196C-A, COQ21, SNR17B, CSH1, YDR246W-A, YEL076C, YEL076C-A, YER175W-A, YGL041C-B, YGR035W-A, YGR109W-A, YGR146C-A, YGR204C-A, YGR240C-A, YHL015W-A, YHR007C-A, YHR086W-A, YIL134C-A, YJL136W-A, YLR264C-A, YLR342W-A, EMT5,
YLR406C-A, ERI1, YMR001C-A, YML054C-A, YMR230W-A, YMR242W-A, YMR247W-A, SNR18, DGR1, YNL067W-B, YOL097W-A, YOL038C-A, YOR032W-A, YOR316C-A, YRF1-8, COA2, YPL038W-A, YBL005W-A, YBL071C-B, YBR196C-B, YBR072C-A, YJL077W-B, EMT4, YNCD0004W, AAP1,
SNR31, SNR32, SNR36, SNR38, SNR39, SNR43, SNR5, SNR56, SNR57, SNR58, SNR62, SNR63, SNR65, SNR68, SNR74, SNR75, SNR9, SUP5, YPR159C-A, YNCH0006C, YNCL0035C, YNCO0029C, YNCP0007C, YNCD0012W, YNCG0021W,
YNCI0008C, YNCG0020C, YNCH0009C, YNCM0019W, YNCE0013W, YNCG0011W, YNCP0020W, YNCC0009C, YNCE0009C, YNCP0010W, YNCK0021W, YNCL0047W, YNCG0040C, YNCK0016W, YNCM0027W, YNCN0007W, YNCD0008W, YNCO0011W, YNCE0014W, YNCG0025C, YNCB0007W, YNCD0005C, YNCN0010C, YNCG0046W, YNCG0009C,
YNCJ0019C, RPR1, SRG1, ICR1, PWR1, RUF21, RUF23, COX26, FMP49, YDL007C-A, YEL009C-A, DPC13, MIN9, DPC7, YLR379W-A, YJR107C-A

RNA-seq analysis - TF Over-expression vs WT (indirect evidence; PMID 40616060). Strain s6. Condition: Strains sequentially activated on 2% YPD agar, aerobically propagated in 5% YPD, and 0.5 g DCW cells were inoculated into 10% YPDX medium (10 g/L yeast extract, 20 g/L peptone, 60 g/L glucose, and 40 g/L xylose, pH 5) for incubation at 35 °C with agitation in a 300-mL conical flask for 7 h (xylose fermentation stage). Transcription factor gene overexpression. Genes positively regulated (1630):
NHP6B, YBR090C, TIM12, RXT2, SND3, ALG1, TEF2, GRS1, MRPL36, OPY1, SHE3, AGP2, YBR138C, SUP45, MRPS9, RTC2, TBS1, APD1, YSY6, SEC66, UMP1, FZO1, SMP1, FTH1, MET8,
ATG12, PCS60, SLX1, OM14, ARC40, ABD1, GPX2, ENP1, HIS7, MRPS5, RIB5, POP4, RGD1, MIC12, SDH8, BIT2, UBX7, PAF1, DUG2, MRPL27, BSD2, VBA2, SUL1, PHO89, KRR1,
FYV5, MIC10, PRD1, PBN1, MXR2, HBN1, AGP1, LEU2, DCC1, RER1, MRPL32, CIT2, RVS161, ADY2, HTL1, RIM1, SNT1, RRP43, RBK1, PHO87, YCR043C, IMG1, ARE1, YCR050C, ACL1,
THR4, IMG2, PTC6, AHC2, TRX3, YCR090C, GIT1, YCR099C, EMA35, YCR101C, AAD3, AAD4, AIM6, GYP7, MFG1, OST4, SHS1, HBT1, TIM22, SHR3, MRPL11, GGC1, RBS1, MRX19, YDL177C,
GID12, DLD1, PAR32, UGX2, SAS10, RPC53, ATG9, RPN5, CRD1, SCM3, CDC48, SNA4, IWR1, YDL114W, ATG20, KIN28, MSS2, PHO2, NSE4, QRI1, DUN1, GET3, BUG1, YET3, COX9,
IDP1, PEX19, UBC9, RAD59, MBP1, MRP10, MTF2, PRP11, SIR2, RPN4, CDC7, SLX5, ATP16, SNQ2, KCS1, RPS11A, NSI1, RAD28, PST2, EHD3, KRS1, ENA5, ENA2, ENA1, RSM10,
NRG1, BAP3, HEM12, CDC34, PST1, EMC10, UBC5, YDR061W, IPT1, SNF11, SED1, PET100, STN1, RRP8, AFR1, SSS1, ILT1, UBC13, MSH6, GRX3, SPO71, YDR109C, FOB1, ALT2, PDS1,
YDR114C, MRX14, MRPL1, APC4, TRM1, DPB4, INO2, FIN1, HPR1, RUB1, TAF12, EKI1, GIR2, RPA14, HOM2, NBP2, CWC15, TAF10, RSM24, CSN9, SAS4, CDC1, SND1, MSS116, CBS2,
VPS64, COQ4, YDR209C, TCP1, UPC2, ADR1, MFB1, HTB1, HTA1, ADK1, COX20, HEM1, RTN1, MRPL7, YDR239C, YDR248C, PAM1, MET32, CTA1, EXG2, PEX10, HEL2, CIA1, CCC2, DON1,
RRP45, PHM6, DPP1, MGP12, RTT103, HRQ1, DPL1, MHR1, GPI11, PFU1, TFB1, SSF2, OMS1, MRPL35, SKP1, PEX3, MSN5, MRPS28, SVF1, MRP1, PAL1, ATP22, SBE2, TRR1, SPC110,
TFC6, ESC2, KEI1, BCS1, LSM6, RGA2, COI1, ATO3, MUS81, CIN10, RVS167, RPT3, URH1, PDR15, DFM1, RRP17, SYF1, ARO80, CAD1, SNX41, RPN9, TIF35, PPZ2, APT2, YDR444W,
MRPL28, RMT2, TLG1, PRP3, DIG2, PHO8, CWC21, KRE2, RIB3, MZM1, RSM28, ITR1, LCD1, SAM2, LPP1, GRX2, SLF1, RBA50, QCR7, APA2, STL1, DLD3, YEL068C, SOM1, HHY1,
PCM1, VMA8, RML2, PAU2, GLY1, HYP2, MCM3, RIP1, TIM9, PXP1, EAF5, PMP2, EDC3, GCN4, NOP16, PMI40, FMP52, NUG1, FAA2, BIM1, YAT2, GAL83, PHM8, MXR1, RSM18,
HOM3, FCY2, VHR2, ICL1, VTC1, ALD5, SER3, SBH1, MET6, IES5, AIM11, MAM1, GLE2, LSM4, LCP5, COM2, RPS26B, GLC7, YER137C, COX15, DDI1, UBP5, SPI1, UBP3, OXA1,
MYG1, SPT2, PAB1, BCK2, FMP10, FAU1, PUG1, YER186C, AQY3, DAK2, SWP82, FET5, YPT1, RPO41, CAF16, GAT1, HSP12, IES1, WWM1, CDC4, SEC4, VTC2, LOC1, RPN11, MIC19,
CMK1, CSS2, ATG18, PES4, HIS2, MET10, QCR6, PHO4, RSC8, IRC5, ERJ5, BNA6, KGD4, PAU11, ADH4, RAI1, MTO1, YGL235W, EMC4, VID30, MTC3, EMP24, DSD1, COX13, RPS26A,
COX4, TPN1, STR3, MND1, YGL176C, BUD13, NUP49, ROK1, CUP2, YRB30, RAD54, SUT1, CDC43, PEX14, ARO2, ROG1, MRF1, FLC3, SEC27, PCL10, CEG1, RSM23, CWC23, SOH1, SCS3,
NAB2, YGL114W, TAF6, NSA1, RMD9, VPS45, PAN2, SPC105, NBP35, LIF1, MMS2, MPC1, AFT1, MNP1, ALG2, MRH4, PYC1, DUO1, PKP2, RAD6, OLE1, TIF4632, RPT6, RIM8, YGL039W,
MIG1, CWH41, TRP5, PGD1, PIB2, STT3, GET1, SCL1, LEU1, PMA1, SWC4, MCY1, DPC29, MTL1, MSP1, POP6, IMO32, YGR035C, ACB1, NQM1, TAM41, SCM4, FMP48, MUP1, LST7,
PEF1, ERG25, COX18, VHT1, GID10, UPF3, MRPL25, TOM20, MRP13, PIL1, CTT1, PRP31, DBF2, DRN1, RRP46, TEL2, SHY1, DAM1, MEP1, YGR122W, ASN2, FHN1, PEX4, LSB1, TPO2,
THI4, NAT2, CCM1, RSR1, CYS4, RTS3, GTR2, MRPS35, MSM1, TFG1, HGH1, CRH1, FYV8, SNG1, ELP2, PCT1, ADE3, CIR1, RSM27, MRPL9, DIE2, NAS6, PHO81, MIC26, KEL2,
NOP19, MTM1, TNA1, APL6, BUD32, FOL2, EFG1, TAF1, RTT102, RNH70, SCW4, BGL2, ZUO1, BIO2, EFM1, CBP2, MUP3, VMR1, AIM17, OPI1, APM2, YLF2, OTU2, PRS3, YAP3,
TIM10, STP2, YSC83, ARG4, MAS2, SLT2, RRM3, ERC1, PIH1, PUT2, RRF1, DOG2, FYV4, OSH3, PTC7, LRP1, YNG2, MSR1, HXT5, PAL2, GEP4, KIC1, SBE22, ERP5, YHR112C,
APE4, COX23, ORC6, SET1, MSH1, CIA2, SPL2, YHR138C, MRPL6, LIN1, TDA11, PEX18, YAP1801, MPC2, THP2, MTG2, DBP8, FMO1, GND1, KOG1, IKI1, PTH1, AIM46, RPN10, SET5,
BAT1, CRG1, POT1, COA1, RRD1, ESL1, MCM10, SSL2, CCT2, AXL2, REV7, RRT14, POG1, QDR2, PRM5, HIS5, YIL108W, SLM1, SHQ1, FMC1, FYV10, BMT5, LYS12, RSM25, ICE2,
AVT7, SEC28, RPN2, SER33, MAM33, YIL067C, RGI2, VHR1, GPP1, SYG1, MET30, PIG2, CBR1, TED1, EMA17, IRR1, TIM44, RPB3, NAS2, STS1, SQT1, MET28, YAP5, MRS1, INA22,
DAL1, DAL2, MGA2, LYS1, NRE1, YPS6, YJL213W, OPT1, CBP1, NUC1, LAA1, YJL206C, RCY1, PRP21, PHO90, ELO1, CDC6, GON7, ATP12, RPL17B, RFA3, CPS1, TOH1, ERG20, QCR8,
HAL5, HSP150, FBP26, TIM17, AIM23, LSM1, MTC1, PHO86, PRM10, YJL107C, IME2, PAM16, GSM1, MEF2, GSH1, CHS6, SAP185, MRPL49, CCT3, MAD3, VTC4, CTK2, MPP10, APL1, MET3,
TES1, LSM8, HUL4, MLO127, URB2, NUP85, SSC1, ISY1, CDC8, CBF1, MNN14, CCT5, RFC2, BNA2, YJR079W, AIM24, ACF4, GRR1, JSN1, AIM25, RSM26, CPA2, PXP2, RSM7, IBA57,
ENT3, VPS70, XPT1, SGM1, TIM8, MET5, HOM6, MGM101, YJR154W, AAD10, SRY1, JEN1, URA1, EMC3, MNN4, PTK1, PEX1, YKT6, MIA40, ACP1, PXA2, ASH1, COY1, ZRT3, SNU114,
EBP2, MRPL38, MRP49, PIR1, PIR3, KDX1, RSM22, MRP8, SDH3, MRPL31, CMC1, APL2, RCI50, RMA1, YPK1, SRP21, OAC1, SBA1, HAP4, SLD2, AAT1, GFA1, UTP11, MTC2, CWP2,
CWP1, YJU3, CYT2, SMY1, AAN1, LHS1, YNK1, YET1, MNR2, ELM1, DCW1, YKL033W-A, ATP7, PRP40, MRP17, MET14, PAP1, MRPL13, FOX2, VPS51, NTR2, RQT4, SAP190, SPO14, DID2,
NAP1, MRS4, RHO4, TFA2, LAS1, PAM17, CCP1, BET3, MET1, DRE2, SIS2, DAD2, HBS1, MRPL20, PRP16, SRL3, ESL2, SIR1, MHT1, MMP1, GTT2, HSU1, YCT1, YLL054C, FRE6,
FPS1, SDH2, PRP19, SPA2, KNS1, DPS1, COX17, PAM18, YLR012C, PPR1, BRE2, MEU1, YEH2, IZH3, SMF3, COX12, AFB1, NFG1, MLO50, FCF2, SPC3, PET309, FYV7, MEF1, SIC1,
SRL2, ARP6, GAA1, ALT1, XDJ1, SUL2, NYV1, GIS3, HRT3, ICT1, MIM2, ERG27, LCL2, REX3, CCW12, YPS1, YPS3, APC2, ZRT2, SLX4, TIS11, NHA1, PUT1, ACF2, RMP1,
SPE4, SMD3, STM1, YLR152C, UPS2, DPH5, CBF5, YLR177W, SAM1, VTA1, SWI6, MDL1, PEX13, UPS1, NCW2, NMT1, YKE2, MSS51, QRI5, CLB4, FRE1, RSA3, UTP13, YLR225C, CDC42,
BNA5, TOP3, YLR236C, THI7, LIP2, GPN3, RCK2, YEF3, SSP120, CQD2, NDL1, YLR257W, HSP60, VPS63, YPT6, PDR8, BOP2, SEC22, CMG1, MCM5, SMD2, ECI1, NNT1, CTS1, GUF1,
HRI1, MET17, IMH1, MRPL15, CDC3, BUD6, CWC24, PEX30, TMA10, NMA1, JIP3, MID2, YLR345W, CIS1, DIC1, ORM2, TAL1, ILV5, ADE13, NMD4, ARC18, ROM2, STP3, NAM2, SMC6,
REH1, STE23, ART10, COX8, DUS4, VIP1, CTR3, PUN1, YLR415C, VPS36, CDC73, YLR419W, URA4, ATG17, MAG2, CRN1, ATG23, IMD3, TSR2, ECM7, FPR4, YML131W, ERO1, COX14, MSC1,
PHO84, NAB6, VAN1, DAT1, CTK3, COQ5, ZDS2, SEC65, CAC2, ARG81, GIM5, UTP14, PRE8, RPM2, UFO1, AIM33, ATP18, CPR3, POB3, ORC1, OGG1, AIM32, YMD8, RAD52, NDC1,
RCF1, YML6, UBX2, MRPL39, MIX17, MVP1, ADI1, HXT2, CLU1, BUD22, SOK2, SPO20, UBC7, MSS1, MRPL3, PEX12, FAR8, MIH1, SUB1, YET2, MCM1, CSM3, FET3, AEP1, SOV1,
AVO2, ABF2, VPS20, ADH3, YTA12, SNZ1, MTG1, ATP25, SRT1, YMR103C, YPK2, SPG4, ILV2, HFD1, MED11, FOL3, YMR114C, MGR3, NCW1, PKR1, EPO1, SAS2, NDE1, AIM36, MRPS8,
MSS11, PAH1, MME1, DDR48, ADD37, MRPS17, SGS1, SPG5, MRPL24, ICY1, ROT1, ERG12, MGL2, CEF1, SCJ1, ERG8, MRPL44, TAF7, MTF1, TAF9, DFG5, COA6, FAA4, HOR7, GFD1,
TIF11, CUE1, RSN1, TMA23, BUL1, AEP2, RIT1, NGL2, MRPL33, DSS1, HSH155, TDA1, HER2, JNM1, LIP1, SCW10, GAS1, GLC8, YMR315W, DIA1, YMR316C-A, ADH6, FET4, RPD3, EGT2,
KRE1, PFS2, ATP11, DAL82, ZIM17, MRPS18, BXI1, TRF5, MRX6, RIM21, MSB3, MRPL10, CAF120, MET2, IST1, YIF1, FOL1, GIS2, MRPL17, CRS1, SLA2, ATG2, ZWF1, CSL4, PDR16,
JJJ1, CNM67, SQS1, POP1, ADE12, ALG9, PPN2, IES2, PEX17, RRG9, SSB2, YNL208W, RTT106, SLZ1, YNL195C, YNL194C, CHS1, DUG3, YNL190W, MRPL19, YNL184C, MRPL22, TDA7, MDG1, YNL165W,
IGO1, NSG2, CUZ1, NAM9, EAF7, FPR1, TOM22, FAR11, NMA111, MRP35, TOM70, DMA2, INP52, MET4, TOP2, END3, SAL1, SWS2, MSK1, TOM7, COX5A, SFB2, ALG11, YIP3, COG6,
IDH1, NCE103, BCL1, KTR5, CRZ1, FAP1, RCM1, ARK1, PBI2, HEF3, MRP7, CIT1, ATO2, VPS27, ATG3, CSE2, PRP2, YNR014W, ACC1, TIM23, RCF2, ATP23, MRPL50, SNF12, MPP6,
SSK2, PPG1, MRPS12, RSM19, MRX15, MVD1, PET494, MSO1, MNT4, YNR064C, YNR065C, YNR066C, YNR068C, BSC5, YNR071C, COS10, BDS1, PAU20, CSS3, ZPS1, SPT20, NOP8, RRP40, CDC33, VPS68,
SKM1, MSB4, TPT1, IZH4, HAL9, PHM7, ATG34, REX4, AVO1, ATP19, BRX1, SDH5, NBA1, HST1, RTG1, MET22, APM4, PRS5, ARG1, PSH1, AIM39, DDR2, LDS2, PEX15, NTG2,
YOL036W, SMC5, MSE1, MDM38, IFM1, TSR4, TOS7, TLG2, CMK2, RCL1, IZH2, ERP4, PET127, YOR019W, HSP10, PEP12, CYC2, TOM6, NOB1, SGT1, YOR062C, GYP1, UFE1, ATX2, DIA2,
TMA46, KTR1, PIN2, VAM3, RGS2, YOR111W, RPT5, LEO1, ADE2, ORT1, YOR131C, VPS17, BAG7, SIA1, LSC1, MRPL23, PDR5, SLP1, PET123, SME1, PNS1, DDP1, GET4, SEY1, LCB4,
YRM1, MED4, ALE1, HEM15, MPC54, GAC1, DCI1, SER1, TUF1, IES4, PEX27, SLK19, LIP5, MCA1, BFR1, MRM1, GEP3, RET1, PTP2, NPT1, MGM1, SAS5, RUD3, STE13, RCN2,
ODC2, ISU2, MGE1, YOR238W, MET7, ESA1, TMA16, SEC63, CDC31, RPN8, HRK1, TPO4, CAF20, RDL2, UAF30, BUD7, YOR302W, CPA1, ISW2, BIL1, RRG7, MCH5, SNU66, HSH49, PRO2,
FRT1, SNC2, PDR10, MIP1, VMA4, MRS2, ALA1, YOR338W, YOR342C, TYE7, PUT4, SOG2, MSC6, PRE10, PIP2, ALD4, GDH1, ATF1, FRE3, FIT3, YOR385W, FDH1, PBI1, ATP15, PLC1,
DIP5, FUM1, YAH1, ATG41, RPL36B, SRP68, VMA11, SSO1, FAS2, YPL229W, ALG5, GRE1, FMP40, FLC1, BMS1, CBP3, LEA1, SRP72, YIG1, APL5, RSA1, RTC6, CTI6, MRPL40, COX10,
OYE3, DAP1, MEX67, MRX4, CDC60, PET20, PEP4, RAD53, PRP46, YPL150W, ATG5, PXA1, NOP53, FRK1, SPP1, GIP3, ISU1, ODC1, COX11, MRP51, GDE1, DPC25, SYH1, FMP30, ELP4,
MGR2, MSY1, SEC62, RLM1, YPL088W, YDC1, ELP3, ATP4, YPL071C, MUK1, HTC1, CWC27, TIM50, ALD6, GRX5, SUR1, KTR6, OAZ1, ARL3, NOP4, SRL4, SUV3, ERG10, SKS1, MET12,
RAD1, ULP1, VTC3, MRPS16, TAF3, RET3, RQC2, CHL1, PDH1, RLF2, ATP20, AGC1, SDD4, EAF3, YME1, CCL1, CSR2, HTS1, ARP7, GLN1, TIP41, TIF5, MSF1, ATG11, MAK3,
JID1, FCY1, ISA2, NOT5, OPY2, YPR078C, SUA7, SRP54, YPR089W, SYT1, YPR099C, MRPL51, FHL1, RPN7, DBF20, CTR1, YLH47, SPN1, TOM5, TAZ1, KAR3, RRP15, ASN1, KRE6, TIF3,
MRP2, MET16, NUT2, JIP5, YPR172W, HDA3, AOS1, PZF1, RPC82, QCR2, GDH3, BDH2, ACS1, FLC2, GCV3, CYC3, FUN12, SNC1, MAK16, ATS1, FUN30, CYS3, ADE1, MIX23, PKC1,
RTG3, ECM21, ROX3, RPL32, MRP21, BOI1, CDC27, ALG3, YBL081W, ATG8, ILS1, PRS4, SKT5, CMC2, PTH2, FUI1, MRPL16, RIB1, MCM2, PIM1, HAP3, RFT1, LAA2, HIR1, LDB7,
RER2, GPI18, RCR1, UGA2, HHF1, IPP1, MNN2, POA1, CHS3, HMT1, PDX3, CSG2, SCO1, ATP3, FMP23, REG2, PRP6, MUM2, AKL1, TRM7, CNM1, ECM2, NRG2, BAP2, TAT1,
YBR071W, PFF1, RPG1, SEC18, UBC4, TEC1, MIS1, YBR085C-A, KHA1, TOK1, SRS2, ARG3, TRL1, EXO70, TAX4, SMC3, JEM1, ARG2, YJL068C, MRPL8, COA3, BNA3, LOG1, TIM54, MTR4,
AIM22, NSP1, SNX4, BET4, ECM19, YCL012C, YCR024C-B, LYS20, YDR524C-B, YGR038C-B, DPI8, LLP1, YKL068W-A, HSK3, CMC4, YMR315W-A, YOR343W-B, SPO24, MNC1, YDR210W-B, YGR161W-B, YGR161W-C, YNL054W-B, YOR192C-B, NAG1,
ADF1, YDR524W-C, MIN7, YPR145C-A, YPR170W-B

RNA-seq analysis - TF Over-expression vs WT (indirect evidence; PMID 40616060). Strain s6. Condition: Strains sequentially activated on 2% YPD agar, aerobically propagated in 5% YPD, and 0.5 g DCW cells were inoculated into 10% YPDX medium (10 g/L yeast extract, 20 g/L peptone, 60 g/L glucose, and 40 g/L xylose, pH 5) for incubation at 35 °C with agitation in a 300-mL conical flask, with supplementation of acetic acid (2.4 g/L) and formic acid (0.46 g/L) for 7 h (xylose fermentation stage). Transcription factor gene overexpression. Genes positively regulated (565):
ALG1, MRPL36, YBR138C, SUP45, ADH5, MRPS9, SPP381, MBA1, PGI1, PYC2, PCS60, ABD1, POP4, RGD1, PCA1, PHO89, MIC10, PRD1, LEU2, CIT2, ADY2, SLM5, RRP43, PHO87, IMG2,
SSK22, GYP7, TIM22, RRI1, PRR2, DLD1, ENT1, CMR1, CLB3, SAS10, NOP14, NUP84, IWR1, TRM3, NSE4, QRI1, DUN1, RPL31A, IDP1, SYO1, NAT1, DBP10, ARP2, MED2, ATP16,
GAL3, SES1, RPS11A, LYS14, EHD3, ENA5, ENA2, ENA1, PST1, RPS13, AFR1, ILT1, MRPL1, ARO1, RGP1, KGD2, HOM2, SEC5, SDH4, UPC2, ADK1, HEM1, MRPL7, AMD2, CTA1,
EXG2, MRX10, MHR1, ATP5, BFR2, OMS1, MRPL35, IRC3, MRPS28, MRP1, SBE2, SPC110, BCP1, ESF1, YPR1, BCS1, EFT2, PPN1, DIG2, KRE2, RIB3, RSM28, PUF6, GMC1, APA2,
STL1, RML2, MCM3, GCN4, NUG1, FAA2, YAT2, GPP2, ICL1, AIM9, AIM10, LCP5, YER137C, UBP5, COG3, BCK2, ADK2, TMT1, ECM32, FMP10, YER186C, AGX1, LPD1, MSH4, MIC19,
RPL2A, IRC5, DUG1, BNA6, RMD8, PDE1, ARO8, CUP2, RCK1, CDC43, MRF1, RSM23, RPS2, GUP1, MNP1, PYC1, TIF4632, RIM8, MIG1, LEU1, NQM1, VHT1, YGR067C, UPF3, TOM20,
DBF2, DRN1, VAS1, RRP46, TPC1, ASK10, NOP7, SHY1, SPT6, COG2, THI4, RPL24B, CCM1, MRPS35, PBP1, CRH1, XKS1, FYV8, PMT6, MRPL9, MTM1, TNA1, VMR1, RPL8A, YLF2,
OTU2, PRS3, YAP3, MRP4, RPL14B, STP2, MAS2, SLT2, RRM3, ERC1, YHR033W, NMD2, HXT5, CTM1, COX23, PEX18, IKI1, AIM18, RPS4B, BAT1, CRG1, POT1, BNR1, AXL2, RPL16A,
KGD1, POG1, QDR2, SLM1, FYV10, BMT5, RSM25, UTP25, AVT7, MAM33, RPS24B, CKA1, TIM44, RPL2B, PHO90, ELO1, RPL17B, AIM23, PRM10, YJL107C, GSM1, MEF2, CCT3, MAD3, VTC4,
RAD7, CBF1, NTA1, MIR1, YJR079W, AIM24, CPA2, ATP2, RPS5, SGM1, MET5, YJR149W, SRY1, JEN1, RPL17A, COY1, KDX1, RSM22, SDH1, SDH3, MRPL31, OCT1, RCI50, RMA1, DGR2,
OAC1, ABF1, HAP4, SLD2, CWP1, CYT2, MDH1, SMY1, AAN1, YNK1, PRP40, DID4, PAP1, MRPL13, MIC60, YKR018C, DBP7, NAP1, LAS1, SIS2, HBS1, SRL3, PCK1, SIR1, RPL8B,
SDH2, DPS1, DRS1, MMM1, SFI1, DNM1, BRE2, IZH3, PAU23, PDC1, MEF1, GAL2, XDJ1, SUL2, NYV1, HRT3, MIM2, REA1, YLR108C, CLF1, NHA1, MAS1, CBF5, ATG26, NMT1,
MSS51, CLB4, YLR225C, BUR2, BNA5, LIP2, MAP1, RCK2, MCM5, ATP14, ACO1, IMH1, CDC3, MID2, TAL1, ADE13, NAM2, STE23, ATP10, CTR3, PUN1, YLR415C, VPS36, IMD3, NAB6,
ZDS2, URA5, RPM2, AIM33, RPL6A, UBX2, GLO1, CLU1, BUD22, MRPL3, MIH1, CSM3, STB2, AEP1, YTA12, SNZ1, ATP25, SRT1, YMR103C, YPK2, ILV2, HFD1, EPO1, RPL13B, AIM36,
CEP3, SPG5, MRPL24, ROT1, MRPL44, DFG5, PPA2, CAT8, AEP2, YMR315W, ATP11, DAL82, TRF5, CLA4, MRX6, RIM21, MSB3, MRPL10, MET2, TOF1, RTC4, MRPL17, PDR16, URE2, ADE12,
SPS19, SLZ1, CHS1, RPS3, MRPL22, TOM22, TOM70, INP52, TOP2, MKT1, SAL1, AQR1, NOP2, YNL058C, OCA2, POR1, COX5A, ALG11, COG6, IDH1, NCE103, HDA1, MRP7, RLP7, MRPL50,
RSM19, MRX15, PET494, MNT4, CSS3, ENB1, GRE2, CTR9, NOP8, SMF1, SKM1, HAL9, ATG34, BRX1, HST1, ARG1, PSH1, MSE1, IFM1, ESC8, YOR019W, DDL1, SHE4, YOR062C, NRT1,
TMA46, VPS17, EFT1, IDH2, ARP8, LSC1, MRPL23, PDR5, PET123, PNS1, YRR1, MED4, MPC54, TUF1, SLK19, LIP5, GEP3, NOC2, RET1, PTP2, NPT1, SAS5, STE13, RCN2, YOR238W,
ESA1, RDL2, BUD7, YOR302W, CPA1, MCH5, SNU66, ALA1, MSC6, GDH1, FRE3, YOR385W, FDH1, YPL277C, ATP15, MDL2, FUM1, THI21, SSO1, YPL229W, FMP40, CBP3, LEA1, YIG1, ETL1,
CTI6, MRPL40, ATG29, SET6, PXA1, ISU1, ODC1, MRP51, MSD1, MSY1, RLM1, YPL088W, MUK1, CWC27, TIM50, ALD6, MFM1, SUR1, SGF11, SKS1, TAF3, TFC8, AIM45, RLF2, EAF3,
CCL1, APL4, CSR2, TIF5, MSF1, ATG11, OPY2, YPR089W, DBF20, MRD1, CTR1, TAZ1, KAR3, KRE6, JIP5, RPC82, QCR2, COX1, AI1, AI2, AI3, AI4, AI5_ALPHA, COX2, FLC2,
MIX23, RTG3, ATP1, BNA4, PET112, ILS1, PRS4, SKT5, PSY4, PET9, ACH1, RRN6, LAA2, GPI18, RCR1, FUR4, CHS3, ETR1, SCO1, ATP3, TCM62, CNM1, ECM2, BAP2, RPG1,
SPT7, RPL19A, TAX4, NET1, MRPL8, TIM54, AIM22, RDN18-2, TAR1, YOL164W-A, SPO24, 15S_RRNa, 21S_RRNa, RDN18-1, RDN25-1
